# CIITA
Type: protein
Organism: Homo sapiens
Identifier: P33076
Protein name: MHC class II transactivator

Targets:
CIITA up-regulates the activity of RFX5 by binding. PMID 9177217
CIITA down-regulates MYOG by binding. PMID 28163303
CIITA increases the expression of HLA-A by transcriptional regulation (indirect). PMID 10329350
CIITA increases the expression of HLA-C by transcriptional regulation (indirect). PMID 11053628
CIITA increases the expression of HLA-DMA by transcriptional regulation (indirect). PMID 9300700
CIITA increases the expression of HLA-DMB by transcriptional regulation (indirect). PMID 9300700, PMID 11889043
CIITA increases the expression of HLA-DOA by transcriptional regulation (indirect). PMID 11823510
CIITA increases the expression of HLA-DOB by transcriptional regulation (indirect). PMID 11823510
CIITA increases the expression of HLA-DPB1 by transcriptional regulation (indirect). PMID 11889043
CIITA increases the expression of HLA-DQB1 by transcriptional regulation (indirect). PMID 11332992
CIITA increases the expression of HLA-DRA by transcriptional regulation (indirect). PMID 10886240
CIITA increases the expression of HLA-DRB1 by transcriptional regulation (indirect). PMID 10886240
CIITA increases the expression of HLA-DRB3 by transcriptional regulation (indirect). PMID 10886240
CIITA increases the expression of HLA-DRB4 by transcriptional regulation (indirect). PMID 10886240
CIITA increases the expression of HLA-DRB5 by transcriptional regulation (indirect). PMID 10886240
CIITA increases the expression of HLA-E by transcriptional regulation (indirect). PMID 11137213
CIITA increases the expression of HLA-F by transcriptional regulation (indirect). PMID 11137213
CIITA down-regulates IL4 by transcriptional regulation (indirect). PMID 10946277
CIITA represses the expression of S100A4 by transcriptional regulation (indirect). PMID 17143014
CIITA acts, with unknown effect, on HLA-G by transcriptional regulation (indirect). PMID 11137218